SLC17A9 regulates P2RX4 (Mouse)
Organism: Mus musculus
Type: Gene Ontology causal activity model
Gene products: P2rx4, Slc17a9

Activities:
1. purine nucleotide uniporter activity, enabled by Slc17a9 [PMID 27477609]
   ATP(4-) (located in cytosol) => ATP(4-) (located in lysosomal lumen) [PMID 27477609]
   occurs in: lysosomal membrane [PMID 27477609]
   part of: purine nucleotide import into lysosome [PMID 27477609]
2. ligand-gated monoatomic cation channel activity, enabled by P2rx4 [PMID 27477609]
   occurs in: lysosomal membrane [PMID 27477609]
   small-molecule activator (+): ATP(4-) (located in lysosomal lumen)